JSN1 (SGD:S000003851)
GO-CAM causal activity model. Organism: Saccharomyces cerevisiae S288C.

Annotated activities:
- JSN1 has mRNA binding [PMID 23222640]
- JSN1 acts in nuclear-transcribed mRNA catabolic process, deadenylation-dependent decay [PMID 11101532]
- JSN1 acts in establishment of mitochondrion localization [PMID 16107558]
- JSN1 acts in protein-containing complex localization [PMID 16107558]
Other statements:
- JSN1 (located in cytoplasm) [PMID 23222640]
- JSN1 (located in cytoplasmic side of mitochondrial outer membrane) [PMID 16107558]
- JSN1 (located in fungal-type cell wall) [PMID 23222640]